Kcnj10 (MGI:MGI:1194504)
GO-CAM causal activity model. Organism: Mus musculus.

Annotated activities:
- Kcnj10 has inward rectifier potassium channel activity [sequence orthology: GO_REF:0000008]
- Kcnj10 has inward rectifier potassium channel activity; occurs in astrocyte; occurs in hippocampus [mutant phenotype: PMID 19515915]
- Kcnj10 has inward rectifier potassium channel activity; occurs in dorsal root ganglion; occurs in perineuronal satellite cell [mutant phenotype: PMID 20074622]
- Kcnj10 acts causally upstream of or within regulation of resting membrane potential (occurs in Mueller cell; occurs in retina) [mutant phenotype: PMID 10908613]
- Kcnj10 acts causally upstream of or within adult walking behavior [mutant phenotype: PMID 17942730]
- Kcnj10 acts causally upstream of or within central nervous system myelination (occurs in corpus callosum) [mutant phenotype: PMID 17942730]
- Kcnj10 acts causally upstream of or within potassium ion transmembrane transport [sequence orthology: GO_REF:0000008]
- Kcnj10 acts causally upstream of or within potassium ion transmembrane transport (occurs in retina; occurs in Mueller cell) [mutant phenotype: PMID 10908613]
- Kcnj10 acts causally upstream of or within regulation of resting membrane potential (occurs in oligodendrocyte; occurs in corpus callosum) [mutant phenotype: PMID 17942730]
- Kcnj10 acts causally upstream of or within potassium ion transmembrane transport (occurs in dorsal root ganglion; occurs in perineuronal satellite cell) [mutant phenotype: PMID 20074622]
- Kcnj10 acts causally upstream of or within glutamate reuptake (occurs in hippocampus; occurs in astrocyte) [mutant phenotype: PMID 17942730]
- Kcnj10 acts causally upstream of or within oligodendrocyte development (occurs in corpus callosum) [mutant phenotype: PMID 17942730]
- Kcnj10 acts causally upstream of or within regulation of resting membrane potential (occurs in pre-botzinger complex; occurs in astrocyte) [mutant phenotype: PMID 16306174]
- Kcnj10 acts causally upstream of or within regulation of long-term neuronal synaptic plasticity (occurs in hippocampus) [mutant phenotype: PMID 17942730]
- Kcnj10 acts causally upstream of or within oligodendrocyte development (occurs in cerebellum white matter) [mutant phenotype: PMID 17942730]
- Kcnj10 acts causally upstream of or within potassium ion homeostasis [mutant phenotype: PMID 16306174]
- Kcnj10 acts causally upstream of or within central nervous system myelination (occurs in thalamus) [mutant phenotype: PMID 17942730]
- Kcnj10 acts causally upstream of or within oligodendrocyte development (occurs in thalamus) [mutant phenotype: PMID 17942730]
- Kcnj10 acts causally upstream of or within regulation of resting membrane potential (occurs in astrocyte; occurs in hippocampus) [mutant phenotype: PMID 17942730]
- Kcnj10 acts causally upstream of or within regulation of membrane potential (occurs in dorsal root ganglion) [mutant phenotype: PMID 20074622]
- Kcnj10 acts causally upstream of or within oligodendrocyte development (occurs in brain white matter) [mutant phenotype: PMID 17942730]
- Kcnj10 acts causally upstream of or within potassium ion transmembrane transport (occurs in astrocyte; occurs in hippocampus) [mutant phenotype: PMID 17869537]
- Kcnj10 acts causally upstream of or within central nervous system myelination (occurs in brain white matter) [mutant phenotype: PMID 17942730]
- Kcnj10 acts causally upstream of or within central nervous system myelination (occurs in cerebellum white matter) [mutant phenotype: PMID 17942730]
- Kcnj10 acts causally upstream of or within visual perception [mutant phenotype: PMID 10908613]
- Kcnj10 acts causally upstream of or within potassium ion transport [direct assay: PMID 9647694]
- Kcnj10 acts causally upstream of or within regulation of membrane potential (occurs in hippocampus) [mutant phenotype: PMID 19515915]
- Kcnj10 has potassium channel activity [direct assay: PMID 9647694]
- Kcnj10 has protein binding; input Patj [physical interaction: PMID 9647694]
- Kcnj10 has protein binding; input Sntb2 [physical interaction: PMID 15310750]
- Kcnj10 has protein binding; input Snta1 [physical interaction: PMID 15310750]
- Kcnj10 has protein binding; input Sntb1 [physical interaction: PMID 15310750]
Other statements:
- Kcnj10 (located in basolateral plasma membrane (part of cortical collecting duct)) [direct assay: PMID 20651251]
- Kcnj10 (located in basolateral plasma membrane (part of distal convoluted tubule)) [direct assay: PMID 20651251]
- Kcnj10 (located in basolateral plasma membrane (part of renal connecting tubule)) [direct assay: PMID 20651251]
- Kcnj10 (located in plasma membrane (part of astrocyte; part of hippocampus)) [direct assay: PMID 15310750]
- Kcnj10 (located in plasma membrane (part of astrocyte; part of main olfactory bulb glomerular layer)) [direct assay: PMID 15310750]
- Kcnj10 (located in plasma membrane (part of neocortex; part of astrocyte)) [direct assay: PMID 15310750]
- Kcnj10 (located in plasma membrane (part of thalamus; part of astrocyte)) [direct assay: PMID 15310750]
- Kcnj10 (located in plasma membrane) [curator inference: PMID 9647694]
- potassium ion transmembrane transport (occurs in hippocampus) [mutant phenotype: PMID 19515915]